Menaquinone biosynthesis in Corynebacterium aurimucosum (strain ATCC 700975 / DSM 44827 / CIP 107346 / CN-1) (Corynebacterium nigricans)

Class: Quinol/quinone metabolism

Sub-pathway: menaquinol from 1,4-dihydroxy-2-naphthoate
Step 2 of 2: Demethylmenaquinone methyltransferase, gene menG (cauri_0348), UniProt C3PKL1, EC 2.1.1.163
  a 2-demethylmenaquinol + S-adenosyl-L-methionine = a menaquinol + S-adenosyl-L-homocysteine + H(+) [RHEA:42640]
  Evidence for the pathway: by sequence model
